# Beta type-B retroviral Gag protein
Organism: Homo sapiens
Source: UniProt family, family

Members (11):
- 113, ERVK-10, ERVK-19, ERVK-21, ERVK-24, ERVK-5, ERVK-6, ERVK-7, ERVK-8, ERVK-9, HERVK